Gene network describing the possible mechanism of the regulation by CHST15 of cell proliferation and apoptosis as determined by IPA
CHST15 promotes the proliferation of TE-1 cells via multiple pathways in esophageal cancer. Xin Wang, et al. Oncol Rep. 2020 Jan;43(1):75-86. PMC6908928, Figure 9

Gene network describing the possible mechanism of the regulation by CHST15 of cell proliferation and apoptosis as determined by IPA. The key to network is indicated in the rectangular box. IPA, Ingenuity Pathway Analysis.

Possible Homo sapiens genes, matched automatically to the figure's text: SAE1, TGFA, MIR17HG, TIMP3, CCND1, EEF1A1, LEPR, APCDD1, PTHLH, BMP2, CREM, PLAU, BTG2, ILKAP, USO1, TPM1, CLU, CHST15, PMAIP1, RABL6
